GA17 (cpd26561) in ModelSEED biochemistry

formula C20H23O7, charge -3, mass 378.0; SMILES C=C1C[C@]23C[C@@]1(O)CC[C@H]2[C@]1(C(=O)[O-])CCC[C@@](C)(C(=O)[O-])[C@H]1[C@@H]3C(=O)[O-]; InChIKey AUKMHZZVLPQAOX-CDNFTCFOSA-K

Synonyms: gibberellin A17

MetaCyc CPD1F-86; ChEBI 143958

Formed in:
- O2 + 2-Oxoglutarate + Gibberellin 19 => CO2 + Succinate + H+ + GA17 (rxn26499, EC 1.14.11.-)
- 3 O2 + 3 2-Oxoglutarate + Gibberellin A53 => H2O + 3 CO2 + 3 Succinate + H+ + GA17 (rxn54931)
Consumed in:
- O2 + 2-Oxoglutarate + GA17 => CO2 + Succinate + GA28 (rxn24173, EC 1.14.11.-)